Reaction: Eicosanal (MNXM51868) + NADP(+) (MNXM5) + H2O (WATER) = NADPH (MNXM738702) + all-cis-8,11,14,17-icosatetraenoic acid (MNXM8573)
Not balanced or not checked.

The same reaction in each source database:
- ModelSEED: H2O + NADP + eicosanal = NADPH + 10 H+ + eicosatetraenoate

Names: aldehyde dehydrogenase [NAD(P)+]; ALDEHYDE-DEHYDROGENASE-NADORNOP+-RXN.c.metaexp.CPD-7882_CPD-8121_NADP_NADPH; ALDH; aldehyde:NAD(P)+ oxidoreductase; aldehyde dehydrogenase [NAD(P)(+)]
EC numbers: 1.2.1.5 (aldehyde dehydrogenase [NAD(P)(+)])
Source identifiers: ModelSEED rxn36546
MetaNetX MNXR181858
